5-Oxo-delta-bilirubin (cpd31266) in ModelSEED biochemistry

formula C33H32N4O7, charge -2, mass 598.2427; SMILES C=CC1=C(C)C(=O)N/C1=C\c1[nH]c(C(=O)c2[nH]c(/C=C3\NC(=O)C(C)=C3CCC(=O)[O-])c(CCC(=O)[O-])c2C)c(C=C)c1C; InChIKey PKYGGJJSPHKEPX-SOSDAJRSSA-L

Synonyms: 10-oxo-delta-bilirubin(2-)

KEGG C20666; ChEBI 74361

Formed in:
- 4 O2 + Heme + 4 AH2 <=> 4 H2O + CO + Fe+2 + 4 A + 5-Oxo-delta-bilirubin (rxn40261, EC 1.14.99.48)
- 4 O2 + Heme + 12 H+ + 5 Donor-H2 <=> 4 H2O + Formaldehyde + Fe+2 + 5 Sulfur-Acceptors + 5-Oxo-delta-bilirubin (rxn50596)